Regulator: Tuberoinfundibular peptide of 39 residues
Type: small molecule
Organism: Homo sapiens
Identifier: CHEBI:80275

Targets:
1. Tuberoinfundibular peptide of 39 residues (small molecule) up-regulates the activity of PTH2R by chemical activation. PMID 31160049